Caption: The relationship between hypoxia and inflammation. Under normal oxygen (A), the proline residues on the α subunit of HIF are hydroxylated by HIF prolyl hydroxylase, so that HIF is recognized and ubiquitinated by VHL E3 ubiquitin ligase. It is then rapidly degraded by the proteasome. Asparagine hydroxylation inhibits the interaction of HIFα with the co-activator cAMP response element binding (CREB)-binding protein (CBP) and histone acetyltransferase p300 (p300). During hypoxia (B), the enzyme activities of PHD and FIH are inhibited, resulting in the stabilization of HIFα subunit. After being transported to the nucleus, HIFα complexes with the β subunit, recruits p300 and CBP, and then binds to the hypoxia response element (HRE) in the target gene promoter to initiate transcription. Hypoxia and inflammation (C). On the one hand, inflammation is usually characterized by tissue hypoxia or the stabilization of hypoxia-dependent transcription factors such as hypoxia-inducible factor (HIF). On the other hand, hypoxia is characterized by secondary inflammatory changes. In order to meet the challenge of hypoxia and ensure cell survival, the regulation of HIF and nuclear factor-κB (NF-κB) occurs through oxygen-sensitive prolyl hydroxylase (PHD). Hypoxia activates NF-κB through a pathway involving IκB kinase-β (IKKβ) activation, which leads to phosphorylation-dependent degradation of IκBα and the release of NF-κB. PHD and FIH regulate the activation of NF-κB by regulating the activity of IKKβ.
Paper: Mechanism and Basis of Traditional Chinese Medicine Against Obesity: Prevention and Treatment Strategies. Chang-hua Zhang, et al. Front Pharmacol. 2021;12:615895. PMC7982543, F2
Pathway figure: Relationship between hypoxia and inflammation
